Pathway figure: The relationship between transmembrane topology and protein processing in the differential accumulation of NRG isoforms on the cell body versus axons of central neurons
Paper: Structural Similarities between Neuregulin 1–3 Isoforms Determine Their Subcellular Distribution and Signaling Mode in Central Neurons. Detlef Vullhorst, et al. J Neurosci. 2017 May 24;37(21):5232-5249. PMC5456106, F12
Automatic matches of the figure's words to Homo sapiens gene names (unchecked): GRIN2C, GRIN2B, GRIN3A, GRIN2A, NRG1, BACE1, GRIN2D, GRIN3B, GRIN1

Caption: The relationship between transmembrane topology and protein processing in the differential accumulation of NRG isoforms on the cell body versus axons of central neurons. This model is largely based on data obtained in cultured hippocampal neurons expressing low to moderate NRG levels; more widespread distribution is possible in neurons expressing higher levels. A, Single-pass NRGs accumulate at SSC-type ER-PM contact sites on cell bodies and proximal dendrites and act as local paracrine or autocrine signals upon ectodomain shedding. By contrast, processed dual-pass NRGs accumulate on axons and axon terminals where they act as distal signals to modulate synaptic function or to regulate neuron–glia interactions via juxtacrine interactions with ErbB receptors. Importantly, local and distal NRG signaling might occur simultaneously in neurons coexpressing both single- and dual-pass NRGs. B, Single-pass NRGs are trafficked through the secretory pathway as unprocessed proforms and accumulate at SSC-type ER-PM contact sites. Ectodomain shedding in response to glutamate signaling via NMDA receptors occurs at the neuronal cell surface and is mediated by GM6001-sensitive metalloproteinases, likely ADAM10 or ADAM17/TACE (; ; ). Interactions between the Ig-like domain and the extracellular matrix limit the spread of the ectodomain and thereby promote locally restricted signaling. By contrast, processing of dual-pass NRGs by BACE, likely in the trans-Golgi network (E) or in Golgi-associated vesicles, generates an amino-terminal fragment that accumulates on axons via juxtracrine ErbB interactions. Furthermore, both single- and dual-pass NRGs give rise to intracellular carboxyl-terminal proteolytic fragments that result from additional processing by γ-secretase. For CRD-NRG1, back signaling by this fragment has been reported to acutely regulate TRPV and α7-containing nAChRs in axons (; ) as well as gene expression in the nucleus (, ).
